Possible Homo sapiens genes, matched automatically to the figure's text: KLF5, PTGS1, TGFB2, TGFBR2, PDGFB, BMP2, BMPR2, PDGFRA, FGF1, BMPR1B, ACVR1C, ACVR1, SEMA3B, FGFR2, FGF18, AMHR2

Caption: mRNAs that were significantly altered in lungs from Klf5Δ/Δ mice were subjected to literature mining to identify potential functional associations and regulatory relationships using Pathway Studio 5.0 (Ariadne Genomics). KLF5 influenced the expression of genes previously associated with various signaling pathways, including those regulated by PDGF, FGF and TGFβ. mRNAs increased in Klf5Δ/Δ mice are framed in red, those decreased are framed in green. Each line indicates a regulatory relationship between gene nodes based upon literature references. Regulatory relationships are denoted by line colors and patterns: purple lines represent binding; blue lines represent regulation of expression; the gray lines represent ‘regulation’; and arrows with a plus indicate positive regulation.
Paper: Kruppel-like factor 5 is required for perinatal lung morphogenesis and function. Huajing Wan, et al. Development. ;135(15):2563-2572. PMC4459582, Fig. 7
Pathway figure: Kruppel-like factor 5 is required for perinatal lung morphogenesis and function
